Cyclizine hydrochloride (USP)
KEGG drug D03622

Properties:
* Formula: C18H22N2. HCl
* Exact mass: 302.1550
* Mol weight: 302.84

Efficacy:
* Anti-emetic, H1 receptor antagonist

Targets:
* HRH1

Pathways of the targets:
* Neuroactive ligand-receptor interaction (hsa04080)
* Inflammatory mediator regulation of TRP channels (hsa04750)

Interactions:
* Drug interaction

Class:
* Anti-allergic agent
* DG01557  Histamine receptor antagonist
* DG01482  Histamine receptor H1 antagonist

Classification:
* Anatomical Therapeutic Chemical (ATC) classification > R RESPIRATORY SYSTEM > R06 ANTIHISTAMINES FOR SYSTEMIC USE > R06A ANTIHISTAMINES FOR SYSTEMIC USE > R06AE Piperazine derivatives > R06AE03 Cyclizine
* Drug groups > Anti-allergic agent > DG01557  Histamine receptor antagonist > DG01482  Histamine receptor H1 antagonist > DG01105  Cyclizine
* Target-based classification of drugs > G Protein-coupled receptors > Rhodopsin family > Histamine > HRH1

Comment:
* ATC code: R06AE03
* Chemical structure group: DG01105

Cross-references:
* CAS: 303-25-3
* PubChem: 17397726
* LigandBox: D03622
* NIKKAJI: J610.763J
